Organism: Homo sapiens

Regulation collected from pathway and interaction resources:
1. IL6 (Interleukin-6) represses transcription of [this gene product] [TransmiR; PMID 23110045]
2. LIN28A (Protein lin-28 homolog A) represses transcription of [this gene product] [TransmiR; PMID 23728999]
3. STAT3 (Signal transducer and activator of transcription 3) induces transcription of [this gene product] [TransmiR; PMID 23333300]

Target: hsa-miR-370-3p
Identifier: MIMAT0000722